Pathway figure: Complement and coagulation cascades signaling pathway and RT-qPCR verification
Paper: The Interaction between Phagocytes and Streptococcus agalactiae (GBS) Mediated by the Activated Complement System is the Key to GBS Inducing Acute Bacterial Meningitis of Tilapia. Yu Liu, et al. Animals (Basel). 2019 Oct;9(10):818. PMC6826838, F7
Possible Homo sapiens genes, matched automatically to the figure's text: FH, F12, C3, F11, VWF, F10, F5, PC, C5, CS, BOLL, CR2, CPB2, C9, C2, C7, CD59, ITGB2, ITGAX, TFPI

Caption: The complement and coagulation cascades signaling pathway and RT-qPCR verification. Bioinformatics analysis showed the significantly differential genes and proteins in the complement and coagulation cascades pathway between the YM001-Brain and HN016-brain. RT-qPCR showed that the candidate genes have the same tendency, which further verified the reliability of the multi-omics analysis results.
